Regulon: AT1G36060 regulon
Species: Arabidopsis thaliana
Database: AGRIS AtRegNet
Regulator gene: Integrase-type DNA-binding superfamily protein

Targets (1):
- IRX9 (AT2G37090), Nucleotide-diphospho-sugar transferases superfamily protein: direct, Taylor-Teeples et al. 2014, PMID 25533953
